MNXR95606: 1-octadec-11-enoyl-sn-glycerol 3-phosphate O-acyltransferase (n-C16:0) (CoA substrate)

Reaction: hexadecanoyl-CoA (MNXM1106160) + 1-(11E-octadecenoyl)-sn-glycero-3-phosphate (MNXM732145) = 1-(11Z)-octadecenoyl,2-hexadecanoyl-sn-glycerol 3-phosphate (MNXM145696) + CoA (MNXM727276)
Not balanced or not checked.
Compounds:
- hexadecanoyl-CoA (MNXM1106160; chebi:57379), C37H62N7O17P3S, charge -4, SMILES CCCCCCCCCCCCCCCC(=O)SCCNC(=O)CCNC(=O)[C@H](O)C(C)(C)COP(=O)([O-])OP(=O)([O-])OC[C@H]1O[C@@H](N2C=NC3=C2N=CN=C3N)[C@H](O)[C@@H]1OP(=O)([O-])[O-]
- 1-(11E-octadecenoyl)-sn-glycero-3-phosphate (MNXM732145; slm:000020617), C21H39O7P, charge -2, SMILES CCCCCC/C=C/CCCCCCCCCC(=O)OC[C@@H](O)COP(=O)([O-])[O-]
- 1-(11Z)-octadecenoyl,2-hexadecanoyl-sn-glycerol 3-phosphate (MNXM145696; biggM:pa18111Z160)
- CoA (MNXM727276; chebi:57287), C21H32N7O16P3S, charge -4, SMILES CC(C)(COP(=O)([O-])OP(=O)([O-])OC[C@H]1O[C@@H](N2C=NC3=C2N=CN=C3N)[C@H](O)[C@@H]1OP(=O)([O-])[O-])[C@@H](O)C(=O)NCCC(=O)NCCS

The same reaction in each source database:
- BiGG AGPATCOA18111Z160 (1-octadec-11-enoyl-sn-glycerol 3-phosphate O-acyltransferase (n-C16:0) (CoA substrate)): Coenzyme A + 1-(11Z)-octadecenoyl,2-hexadecanoyl-sn-glycerol 3-phosphate = 1-octadec-11-enoyl-sn-glycerol 3-phosphate + Palmitoyl-CoA (n-C16:0CoA)
